Candidate Homo sapiens genes, from OCR of the figure and alias matching: MTOR, IRS1, PDK1, TSC1, TSC2, RHEB, EIF4B, IGF1, FOXO3, FOXO1, SIRT1

Caption: A schematic representation depicting A; the protein synthesis pathway in skeletal muscle involving the mammalian target of rapamycin complex 1 (mTORC1). Insulin, and amino acids (including leucine) initiate activation of a cascade of protein and lipid kinases ultimately resulting in enhanced mTOR activity, facilitating the phosphorylation of S6K1 and hyper-phosphorylation of 4E-BP, resulting in enhanced availability of eIF4E for binding eIF4G and forming an active eIF4F complex resulting in increased protein synthesis [adapted from Layman [], Anthony et al.[], Drummond et al.[], Um et al.[] and Kimball [,] and B; our proposed mechanism whereby high protein calorie restricted weight loss increases IGF-1 activating the PI3K/Akt pathway, thereby phosphorylating (P) FoxO transcription factors and down-regulating the expression of E3 enzymes atrogin-1 and MuRF-1, leading to a reduction in protein degradation in skeletal muscle cells. PGC-1α, SIRT1 and AMPK are also proposed to inhibit the expression of FoxO transcription factors and therefore suppress protein breakdown [adapted from Lecker et al.[], Bodine et al.[], Anthony et al.[] and Blagosklonny et al.[]. Dashed lines indicate an interaction with an unknown mechanism. Red lines indicate an inhibitory signal to the pathway, and C; Summarisation of protein biosynthetic and degradation events following standard protein, high carbohydrate compared to high protein, calorie restricted weight loss.
Paper: MTOR signaling and ubiquitin-proteosome gene expression in the preservation of fat free mass following high protein, calorie restricted weight loss. Cassandra M McIver, et al. Nutr Metab (Lond). 2012;9:83-83. PMC3514292, Figure 1
Pathway figure: Schematic representation depicting A; the protein synthesis pathway in skeletal muscle involving the mammalian target of rapamycin complex 1 (mTORC1)
